MNXR164070: reaction in the MetaNetX namespace

Reaction: (2-hydroxyphenyl)acetate (MNXM2160) + a reduced flavin (MNXM728238) + O2 (MNXM735438) = homogentisate (MNXM345) + an oxidized flavin (MNXM729100) + H2O (WATER)
Not balanced or not checked.
Compounds:
- (2-hydroxyphenyl)acetate (MNXM2160; chebi:62423), C8H7O3, charge -1, SMILES O=C([O-])CC1=CC=CC=C1O
- a reduced flavin (MNXM728238; chebi:62787), C12H11N4O2*, charge 0, SMILES [*]N1C2=CC(C)=C(C)C=C2NC2=C1NC(=O)NC2=O
- O2 (MNXM735438; chebi:15379), O2, charge 0, SMILES O=O
- homogentisate (MNXM345; chebi:16169), C8H7O4, charge -1, SMILES O=C([O-])CC1=CC(O)=CC=C1O
- an oxidized flavin (MNXM729100; chebi:60531), C12H8N4O2*, charge -1, SMILES [*]N1C2=CC(C)=C(C)C=C2N=C2C(=O)[N-]C(=O)N=C21
- H2O (WATER; mnx:WATER), H2O, charge 0, SMILES [H]O[H]
EC numbers: 1.14.14

The same reaction in each source database:
- MetaCyc RXN-18767: (2-hydroxyphenyl)acetate + a reduced [NADPH-hemoprotein reductase] + dioxygen => homogentisate + an oxidized [NADPH-hemoprotein reductase] + H2O
